Relations of Homo sapiens KCND1 in PhosphoSitePlus, through Pathway Commons

KCND1 has its phosphorylation controlled by CAMK2A [PMID 34234278].